# BRANCO-PRICE_2HS_IP_UP

Organism: Arabidopsis thaliana
Source: PlantGSEA

Increase exclusively after 2HS_IP (Table S4 PubmedID:18665916)

Genes (62):
- ASN1 (glutamine-dependent asparagine synthase 1)
- AT1G03220 (Eukaryotic aspartyl protease family protein)
- AT1G03230 (Eukaryotic aspartyl protease family protein)
- AT1G18460 (alpha/beta-Hydrolases superfamily protein)
- AT1G57980 (Nucleotide-sugar transporter family protein)
- AT1G66130 (NAD(P)-binding Rossmann-fold superfamily protein)
- AT1G66180 (Eukaryotic aspartyl protease family protein)
- AT1G66330 (senescence-associated family protein)
- AT1G72430 (SAUR-like auxin-responsive protein family)
- AT2G20670 (sugar phosphate exchanger, putative (DUF506))
- AT2G22420 (Peroxidase superfamily protein)
- AT2G29320 (NAD(P)-binding Rossmann-fold superfamily protein)
- AT2G32150 (Haloacid dehalogenase-like hydrolase (HAD) superfamily protein)
- AT2G38640 (LURP-one-like protein (DUF567))
- AT2G44130 (Galactose oxidase/kelch repeat superfamily protein)
- AT2G44140 (Peptidase family C54 protein)
- AT3G02555 (uncharacterized protein)
- AT3G07310 (phosphoserine aminotransferase, putative (DUF760))
- AT3G07350 (sulfate/thiosulfate import ATP-binding protein, putative (DUF506))
- AT3G12150 (alpha/beta hydrolase family protein)
- AT3G15450 (aluminum induced protein with YGL and LRDR motifs)
- AT3G17770 (Dihydroxyacetone kinase)
- AT3G46600 (GRAS family transcription factor)
- AT3G52060 (core-2/I-branching beta-1,6-N-acetylglucosaminyltransferase family protein)
- AT5G19240 (Glycoprotein membrane precursor GPI-anchored)
- AT5G46710 (PLATZ transcription factor family protein)
- AT5G47060 (hypothetical protein (DUF581))
- AT5G54630 (zinc finger protein-like protein)
- AT5G57655 (xylose isomerase family protein)
- ATTPPA (Haloacid dehalogenase-like hydrolase (HAD) superfamily protein)
- BAM2 (beta-amylase 2)
- BGAL1 (beta galactosidase 1)
- BGLU40 (beta glucosidase 40)
- BMY3 (beta-amylase 3)
- BPS1 (BPS1-like protein (DUF793))
- CPK4 (calcium-dependent protein kinase 4)
- CRK2 (cysteine-rich RLK (RECEPTOR-like protein kinase) 2)
- CYP72A8 (cytochrome P450, family 72, subfamily A, polypeptide 8)
- CYP89A9 (cytochrome P450, family 87, subfamily A, polypeptide 9)
- emb1187 (Protein kinase superfamily protein)
- ERF4 (ethylene responsive element binding factor 4)
- EXPA10 (expansin A10)
- FRO6 (ferric reduction oxidase 6)
- FRO7 (ferric reduction oxidase 7)
- GAE1 (UDP-D-glucuronate 4-epimerase 1)
- GDU1 (glutamine dumper 1)
- HRS1 (myb-like transcription factor family protein)
- MEE51 (Phosphofructokinase family protein)
- OZF1 (CCCH-type zinc finger family protein)
- PBP1 (pinoid-binding protein 1)
- PDS1 (4-hydroxyphenylpyruvate dioxygenase)
- PP2-A13 (phloem protein 2-A13)
- PTR6 (Major facilitator superfamily protein)
- PUP18 (purine permease 18)
- RVE1 (Homeodomain-like superfamily protein)
- SIGE (sigma factor E)
- STP1 (sugar transporter 1)
- STP14 (sugar transporter 14)
- STY46 (ACT-like protein tyrosine kinase family protein)
- TET2 (tetraspanin2)
- Tic62 (NAD(P)-binding Rossmann-fold superfamily protein)
- UGE3 (UDP-D-glucose/UDP-D-galactose 4-epimerase 3)

Collection: Literature
